bucidarasin A
Danio rerio, Comparative Toxicogenomics Database, MeSH C456402

Effects on cell and tissue processes:
- bucidarasin A results in decreased angiogenesis, in Blood Vessels (PMID 39121898)
